Pathway figure: Noncanonical Notch signaling pathway
Paper: Current views on the role of Notch signaling and the pathogenesis of human leukemia. Joanna Pancewicz, et al. BMC Cancer. 2011;11:502-502. PMC3262490, F3

Caption: Noncanonical Notch signaling pathway. (A) NICD-dependent, CBF1-independent transcriptional activation by NICD, coactivators and other undefined factors (B) Interaction of NICD with components of other signaling pathways to activate Notch targets or tissue-specific factors.
